phosphoenolpyruvate/phosphate translocator (PPT) (phosphoenolpyruvate/phosphate translocator 1, PPT1, UniProt Q8RXN3)

Organism: Arabidopsis thaliana

Function:
Phosphoenolpyruvate/phosphate translocator (PPT) is an antiporter that imports phosphoenolpyruvate from the cytosol into the chloroplast for use in the shikimate pathway and exports phosphate. In Arabidopsis thaliana, it is encoded by two genes (PPT1, PPT2) that are expressed differentially.

Transport:
Phosphoenolpyruvic acid: Cytosol => Chloroplast; Phosphate: Cytosol <= Chloroplast (Active)
Phosphoenolpyruvate: Cytoplasm <= Chloroplast; transporter in Chloroplast